Possible Homo sapiens genes, matched automatically to the figure's text: TH, LCK, FYN, ZAP70, LAT, GRB2, RAF1, ELK1
Possible Mus musculus genes, matched automatically to the figure's text: Th, Lck, Fyn, Zap70, Lat, ras, H20, Grb2, Sos1, Raf1

Caption: T cell receptor (TCR) signaling pathway in melanoma (modified from the BioCarta database) [].
Paper: Advances in Immunotherapy for Melanoma: A Comprehensive Review. Carmen Rodríguez-Cerdeira, et al. Mediators Inflamm. 2017;2017:3264217. PMC5564072, F5
Pathway figure: T cell receptor (TCR) signaling pathway in melanoma (modified from the BioCarta database)
